MNXR205643: reaction in the MetaNetX namespace

Reaction: trichloroethene [side 1] = trichloroethene [side 2]
Mass and charge balanced. Transport between compartments.

The same reaction in each source database:
- VMH HMR_7115: Trichloroethene [extracellular] => Trichloroethene [cytosol]
